Trypsin inhibition leads to Increased intestinal monitor peptide level
Key event relationship 2028, AOP-Wiki
Upstream event: Trypsin inhibition
Downstream event: Increased intestinal monitor peptide level

Taxa (evidence): Homo sapiens (low), Macaca fascicularis (low), Rattus norvegicus (high), Mus musculus (high)
Life stages: All life stages (high)
Sex: Mixed (high)

Part of:
- Trypsin inhibition leading to pancreatic acinar cell tumors (AOP 316)

Description:
Pancreatic acinar cells secrete digestive enzymes including trypsin into the small intestine.
In rats, one of the pancreatic soluble trypsin inhibitors (TIs), monitor peptide (MP), is simultaneously secreted in the pancreatic juice. MP forms complexes with trypsin in the empty intestine, which keeps the intestinal level of free MP low. Once the gastric contents are transported to the small intestine, secretion of the pancreatic proteases including trypsin and MP is induced, where trypsin is used for protein hydrolysis, and the level of free MP is subsequently increased. The increased MP level stimulates CCK release from I cells lining the small intestinal mucosa via MP receptors, and the resulting increase in CCK stimulates exocrine secretion including MP from the pancreas. Increased MP further stimulates CCK secretion via a positive feedback loop as long as duodenal contents remain to consume trypsin for proteolysis.
After trypsin inhibitors are ingested, the intestinal content of free MP increases rapidly, especially in an empty intestine, via positive feedback regulation.

Weight of evidence:
TBD

Biological plausibility:
Trypsin is a digestive enzyme secreted by pancreatic acinar cells that cleaves peptide bonds at the carboxyl end of basic amino acids (lysine and arginine). Secretion of pancreatic digestive enzymes including trypsin is regulated mainly by cholecystokinin (CCK) released from enteroendocrine I cells located in the duodenal mucosa of the small intestine [Wang BJ and Cui ZJ, 2007], and CCK release is controlled by multiple mechanisms [Caron J et al, 2017]. These mechanisms involve feedback regulation of trypsin-sensitive CCK-releasing peptides, one being positive feedback regulation of MP and the other negative feedback regulation of luminal CCK-releasing factor (LCRF) [Miyasaka K and Funakoshi A, 1998; Wang BJ and Cui ZJ, 2007; Guan D et al, 1990].
MP is one of the PSTIs in rats, which stimulates CCK release from duodenal enteroendocrine I cells as well as inhibition of trypsin activity. MP consists of 61 amino acids and has a molecular weight of approximately 6000. MP was first purified from rat pancreatic juice, and its amino acid sequence was subsequently determined [Iwai K et al, 1987; Lin YZ et al, 1990].
MP is bound to trypsin in the empty intestine. Once gastric contents are transported into the small intestine, secretion of the pancreatic proteases with MP is increased, where trypsin instead hydrolyzes these proteins, leading to an increase in the free MP level [Iwai K et al, 1988; Liddle RA, 1995; Graf R, 2006]. The increased level of MP stimulates CCK release from I cells, and then pancreatic exocrine secretion is stimulated [Liddle RA et al, 1992; Guan D et al, 1990; Cuber JC et al, 1990]. It was shown that MP binds to the surface of CCK-immunoreactive mucosal cells of the small intestine [Yamanishi R et al, 1993a; Yamanishi R et al, 1993b].
Following the increased secretion of pancreatic enzymes, proteolysis decreases intestinal protein contents, which once again decreases the intestinal level of free MP due to the excess of trypsin and in turn CCK release [Liddle RA, 1995; Miyasaka K and Funakoshi A, 1998; Graf R, 2006].
When raw soya flour (RSF), which contains trypsin inhibitory activity, or TIs such as camostat are ingested, trypsin activity is inhibited to increase the intestinal level of free MP especially in the empty intestine, followed by an increase in the blood level of CCK [Liddle RA, 1995; Miyasaka K and Funakoshi A, 1998]. TI ingestion-induced increases in blood levels of CCK leads to further CCK release due to increased pancreatic secretion of proteins including MP in a positive feedback manner. On the other hand, TIs may elevate the luminal concentration of LCRF to stimulate CCK release; however, this increase might not be as exaggerated as that of MP, because increased blood level of CCK does not induce further secretion of LCRF.

Empirical evidence:
No study has shown a relationship between the trypsin inhibitor dose or degree of trypsin activity and the luminal concentration of MP. Trypsin inhibitor dosing and CCK levels are presented here. Considering that MP directly stimulates CCK release from I cells in the small intestine in rodents, increased plasma CCK levels induced by TIs seems to be appropriate as a surrogate of increased luminal MP levels.
The plasma CCK8 level in rats after 18-hour fasting was 0.31 ± 0.05 pM (mean ± SE) and increased to 6.2 ± 1.8 pM 7.5 minutes after feeding and increased to 10.3 ± 1.8 pM 15 minutes after intragastric instillation of a soybean trypsin inhibitor [Liddle RA et al, 1984].
Immediately after oral feeding of camostat at 400 mg/kg in rats, the plasma CCK level increased 10-fold above that in controls, reached a maximum after 90 min, remained elevated for more than 6 h, and then returned to control levels 24 h after administration of camostat [Goke B et al, 1986].
Plasma concentrations of CCK were measured after administration of a single dose of 200 mg/kg camostat by gavage or 2.5 μg/kg CCK8 by subcutaneous administration to rats. The maximum CCK level, 9.6 ± 2.7 pM, was reached at 30 min after administration of CCK8, and that of 4.9 ± 1.2 pM over the time period of 15–240 min per animal with basal CCK concentration of about 2.5 pM [Douglas BR et al, 1989].
In isolated vascularly perfused rat duodenum/jejunum 30-min of infusion of trypsin with ovalbumin hydrolysate reduced CCK release by approximately 60% of that induced by the peptone alone. This effect was reversed by co-infusion of soybean trypsin inhibitor with the trypsin–peptone mixture [Cuber JC et al, 1990].
Eleven healthy volunteers consumed one of two meals: one containing raw soya flour and the other heat-treated soya flour. The two flours contained 34 and 3 mg trypsin/g flour, respectively. The peak CCK response was 16.8 ± 8.1 (mean ± SE) pmol/l for the raw soya flour diet versus 4.9 ± 2.8 pmol/l for the heat-treated soya flour diet (P < 0.05) [Calam J et al, 1987].

Uncertainties and inconsistencies:
In normal rats, positive regulation of CCK release by MP seems to require some level of pancreatic secretion before to be effective. In the presence of nutritional protein in the duodenum, trypsin is used for digestion of protein and increased levels of MP stimulates CCK release. On the other hand, after most of the protein is digested, increased free MP might be inactivated with excess of trypsin or other proteases, as follows [Foltz M, 2008]:
1) MP is degraded by trypsin and other proteases.
2) MP forms a complex with trypsin as other PSTIs.
3) MP forms a complex with trypsin, thereafter degraded by proteases.

Known modulating factors:
Raw soya flour and trypsin inhibitors such as camostat inhibit trypsin activity, leading to an increase in CCK release from the upper intestine into the bloodstream, where the increased CCK released seems to be mediated by increased luminal concentration of MP due to trypsin inhibition [Green GM and Miyasaka K, 1983; Liddle RA et al, 1984; Goke B et al, 1986; Douglas BR et al, 1989; Cuber JC et al, 1990; Playford RJ et al, 1993; Obourn JD et al, 1997; Tashiro M et al, 2004; Komarnytsky S et al, 2011; Calam J et al, 1987] .

Quantitative understanding:
TBD

Response-response relationship:
No study has shown a direct quantitative relationship between MIE and KE1.

Time scale:
No study has reported the time from trypsin inhibition to alteration of intestinal MP content. However, as mentioned above, treatment with trypsin inhibitors or MP increased the plasma concentration of CCK within 30 min in rats.

Feedback loops:
MP stimulates CCK release from intestinal I cells, and the increased CCK level in turn promotes pancreatic acinar cells to secrete pancreatic enzymes including CCK-stimulating MP. Therefore, MP-mediated CCK release is under positive feedback regulation [Liddle RA, 1995; Wang BJ and Cui ZJ, 2007; Chey WY and Chang T, 2001], and the effects of trypsin inhibitors seem robust. As discussed previously, trypsin-sensitive LCRF released from intestinal mucosal cells also stimulate duodenal I cells to release CCK with negative feedback loop.

Taxonomic applicability:
Isoforms of trypsin are found in many species, for example, cationic and anionic trypsins (trypsins 1 and 2) and mesotrypsin in humans, cationic and anionic trypsins in cows, and anionic trypsin and P23 in rats [Chen JM and Claude Férec C, 2013; Fukuoka S and Nyaruhucha CM, 2002] . Despite differences among species, the three-dimensional structures of the isoforms are highly conserved among species, and the natural substrates for the enzymes are generally any peptide that contains Lys or Arg [Baird Jr TT, 2017]. The active site of trypsin has a specific catalytic triad structure composed of serine, histidine, and aspartate, and the flanking amino acid sequences are entirely conserved [Baird Jr TT and Craik CS, 2013; Baird Jr TT, 2017]. Therefore, trypsin inhibitors have comparable effects on the enzymatic activity of trypsin isoforms among animal species including humans and rats [Savage GP and Morrison SC, 2003].
MP secreted from rat pancreatic acinar cells into the small intestine stimulates I cells of the small intestinal mucosa to release CCK.
MP-like peptides are also found in rats and other mammalian species [Eddeland A and Ohlsson K, 1976]. Rat soluble trypsin inhibitor [Tsuzuki S et al, 1992; Tsuzuki S et al, 1991], human soluble trypsin inhibitor [Pubols MH et al, 1974; Kikuchi N et al, 1985], and bovine soluble trypsin inhibitor [Greene LJ and Giordano JS Jr, 1969; Guy O et al, 1971] are homologous peptides, all of which show trypsin inhibitory activity but no CCK-stimulatory activity [Miyasaka K et al, 1989a; Miyasaka K et al, 1989b; Marchbank T et al, 1998; Voet D and Voet JG, 1995].

References:
1. Baird Jr TT, Craik CS: Trypsin. Academic Press, Cambridge, Massachusetts (pp)2594-2600,2013
2. Baird Jr TT: Trypsin. Elsevier,2017
3. Calam J, Bojarski JC, Springer CJ: Raw soya-bean flour increases cholecystokinin release in man. Br J Nutr 58:175-179,1987
4. Caron J, Domenger D, Dhulster P, Ravallec R, Cudennec B: Protein digestion-derived peptides and the peripheral regulation of food intake. Front Endocrinol (Lausanne) 8:85,2017
5. Chen J-M, Claude Férec C: Human trypsins. Academic Press, Cambridge, Massachusetts (pp) 2600-2609,2013
6. Chey WY, Chang T: Neural hormonal regulation of exocrine pancreatic secretion. Pancreatology 1:320-335,2001
7. Cuber JC, Bernard G, Fushiki T, Bernard C, Yamanishi R, Sugimoto E, Chayvialle JA: Luminal CCK-releasing factors in the isolated vascularly perfused rat duodenojejunum. Am J Physiol 259:G191-197,1990
8. Douglas BR, Woutersen RA, Jansen JB, de Jong AJ, Rovati LC, Lamers CB: Modulation by CR-1409 (lorglumide), a cholecystokinin receptor antagonist, of trypsin inhibitor-enhanced growth of azaserine-induced putative preneoplastic lesions in rat pancreas. Cancer Res 49:2438-2441,1989
9. Eddeland A, Ohlsson K: Purification of canine pancreatic secretory trypsin inhibitor and interaction in vitro with complexes of trypsin-alpha-macroglobulin. Scand J Clin Lab Invest 36:815-820,1976
10. Foltz M, Ansems P, Schwarz J, Tasker MC, Lourbakos A, Gerhardt CC: Protein hydrolysates induce CCK release from enteroendocrine cells and act as partial agonists of the CCK1 receptor. J Agric Food Chem 56:837-843,2008
11. Fukuoka S, Nyaruhucha CM: Expression and functional analysis of rat P23, a gut hormone-inducible isoform of trypsin, reveals its resistance to proteinaceous trypsin inhibitors. Biochim Biophys Acta 1588:106-112,2002
12. Fushiki T, Kajiura H, Fukuoka S, Kido K, Semba T, Iwai K: Evidence for an intraluminal mediator in rat pancreatic enzyme secretion: reconstitution of the pancreatic response with dietary protein, trypsin and the monitor peptide. J Nutr 119:622-627,1989
13. Goke B, Printz H, Koop I, Rausch U, Richter G, Arnold R, Adler G: Endogenous CCK release and pancreatic growth in rats after feeding a proteinase inhibitor (camostate). Pancreas 1:509-515,1986
14. Graf R, Bimmler D: Biochemistry and biology of SPINK-PSTI and monitor peptide.. Endocrinol Metab Clin North Am 35:333-43, ix,2006
15. Green GM, Miyasaka K: Rat pancreatic response to intestinal infusion of intact and hydrolyzed protein. Am J Physiol 245:G394-8,1983
16. Greene LJ, Giordano JS Jr: The structure of the bovine pancreatic secretory trypsin inhibitor--Kazal's inhibitor. I. The isolation and amino acid sequences of the tryptic peptides from reduced aminoethylated inhibitor. J Biol Chem 244:285-298,1969
17. Guan D, Ohta H, Tawil T, Liddle RA, Green GM: CCK-releasing activity of rat intestinal secretion: effect of atropine and comparison with monitor peptide. Pancreas 5:677-684,1990
18. Guy O, Shapanka R, Greene LJ: The structure of the bovine pancreatic secretory trypsin inhibitor--Kazal's inhibitor. 3. Determination of the disulfide bonds and proteolysis by thermolysin. J Biol Chem 246:7740-7747,1971
19. Iwai K, Fukuoka S, Fushiki T, Tsujikawa M, Hirose M, Tsunasawa S, Sakiyama F: Purification and sequencing of a trypsin-sensitive cholecystokinin-releasing peptide from rat pancreatic juice. Its homology with pancreatic secretory trypsin inhibitor. J Biol Chem 262:8956-8959,1987
20. Iwai K, Fushiki T, Fukuoka S: Pancreatic enzyme secretion mediated by novel peptide: monitor peptide hypothesis. Pancreas 3:720-728,1988
21. Kikuchi N, Nagata K, Yoshida N, Ogawa M: The multiplicity of human pancreatic secretory trypsin inhibitor. J Biochem 98:687-694,1985
22. Komarnytsky S, Cook A, Raskin I: Potato protease inhibitors inhibit food intake and increase circulating cholecystokinin levels by a trypsin-dependent mechanism. Int J Obes (Lond) 35:236-243,2011
23. Liddle RA, Goldfine ID, Williams JA: Bioassay of plasma cholecystokinin in rats: effects of food, trypsin inhibitor, and alcohol. Gastroenterology 87:542-549,1984
24. Liddle RA, Misukonis MA, Pacy L, Balber AE: Cholecystokinin cells purified by fluorescence-activated cell sorting respond to monitor peptide with an increase in intracellular calcium.. Proc Natl Acad Sci U S A 89:5147-5151,1992
25. Liddle RA: Regulation of cholecystokinin secretion by intraluminal releasing factors. Am J Physiol 269:G319-27,1995
26. Lin YZ, Isaac DD, Tam JP: Synthesis and properties of cholecystokinin-releasing peptide (monitor peptide), a 61-residue trypsin inhibitor. Int J Pept Protein Res 36:433-439,1990
27. Marchbank T, Freeman TC, Playford RJ: Human pancreatic secretory trypsin inhibitor. Distribution, actions and possible role in mucosal integrity and repair. Digestion 59:167-174,1998
28. Miyasaka K, Nakamura R, Funakoshi A, Kitani K: Stimulatory effect of monitor peptide and human pancreatic secretory trypsin inhibitor on pancreatic secretion and cholecystokinin release in conscious rats. Pancreas 4:139-144,1989a
29. Miyasaka K, Funakoshi A, Nakamura R, Kitani K, Uda K, Murata A, Ogawa M: Differences in stimulatory effects between rat pancreatic secretory trypsin inhibitor-61 and -56 on rat pancreas. Jpn J Physiol 39:891-899,1989b
30. Miyasaka K, Funakoshi A: Luminal feedback regulation, monitor peptide, CCK-releasing peptide, and CCK receptors. Pancreas 16:277-283,1998
31. Obourn JD, Frame SR, Chiu T, Solomn TE, Cook JC: Evidence that A8947 enhances pancreas growth via a trypsin inhibitor mechanism.Toxicol Appl Pharmacol 146:116-126,1997
32. Playford RJ, King AW, Deprez PH, De-Belleroche J, Freeman TC, Calam J: Effects of diet and the cholecystokinin antagonist; devazepide (L364,718) on CCK mRNA, and tissue and plasma CCK concentrations. Eur J Clin Invest 23:641-647,1993
33. Pubols MH, Bartelt DC, Greene LJ: Trypsin inhibitor from human pancreas and pancreatic juice. J Biol Chem 249:2235-2242,1974
34. Savage GP, Morrison SC: Trypsin inhibitors. Elsevier (pp) 5878-5884,2003
35. Tashiro M, Samuelson LC, Liddle RA, Williams JA: Calcineurin mediates pancreatic growth in protease inhibitor-treated mice. Am J Physiol Gastrointest Liver Physiol 286:G784-790,2004
36. Tsuzuki S, Fushiki T, Kondo A, Murayama H, Sugimoto E: Effect of a high-protein diet on the gene expression of a trypsin-sensitive, cholecystokinin-releasing peptide (monitor peptide) in the pancreas. Eur J Biochem 199:245-252,1991
37. Tsuzuki S, Miura Y, Fushiki T, Oomori T, Satoh T, Natori Y, Sugimoto E: Molecular cloning and characterization of genes encoding rat pancreatic cholecystokinin (CCK)-releasing peptide (monitor peptide) and pancreatic secretory trypsin inhibitor (PSTI). Biochim Biophys Acta 1132:199-202,1992
38. Voet D, Voet JG: Biochemistry (2nd ed.). John Wiley & Sons (pp) 396-400,1995
39. Wang BJ, Cui ZJ: How does cholecystokinin stimulate exocrine pancreatic secretion? From birds, rodents, to human.. Am J Physiol Regul Integr Comp Physiol 292:R666-78,2007
40. Yamanishi R, Kotera J, Fushiki T, Soneda T, Iwanaga T, Sugimoto E: Characteristic and localization of the monitor peptide receptor. Biosci Biotechnol Biochem 57:1153-1156,1993a
41. Yamanishi R, Kotera J, Fushiki T, Soneda T, Saitoh T, Oomori T, Satoh T, Sugimoto E: A specific binding of the cholecystokinin-releasing peptide (monitor peptide) to isolated rat small-intestinal cells.. Biochem J 291 ( Pt 1):57-63,1993b